Curated chemical-gene interactions, Comparative Toxicogenomics Database
Organism: Notechis scutatus scutatus

Effects on cell and tissue processes:
- the compound results in decreased phospholipase A2 activity (PMID 27571102)

Compound: varespladib (MeSH C117948)
